Kinase: Camk4 (calcium/calmodulin-dependent protein kinase IV)
Species: Rattus norvegicus
Database: PhosphoSitePlus kinase-substrate dataset
Notation: residue and position, then seven residues on each side, with modifiable residues in lower case

Substrates (7):
- Camk4 (calcium/calmodulin-dependent protein kinase IV): S437 DQEMKRNsEETLKsV (in vitro)
- Numbl (NUMB-like, endocytic adaptor protein): S305 EQLVRQGsFRGFPAL in NumbF (in vitro)
- Crebbp (CREB binding lysine acetyltransferase): S301 PQLASKQsMVNSLPA (in vivo and in vitro, human kinase)
- Creb1 (cAMP responsive element binding protein 1): S133 EILsRRPsYRkILND in pKID (in vivo, human kinase); S133 EILsRRPsYRkILND in pKID (in vivo and in vitro, mouse kinase)
- Myh9 (myosin, heavy chain 9): T1940 RRIVRKGtGDCsDEE (in vivo, human kinase)
- Sik2 (salt-inducible kinase 2): T484 RSGQRRHtLSEVTNQ (in vitro, human kinase); T484 RSGQRRHtLSEVTNQ (in vivo)
- Calm3 (calmodulin 3): T45 RSLGQNPtEAELQDM in EF-hand_7 (in vitro)
